Curated chemical-gene interactions, Comparative Toxicogenomics Database
Organism: Rattus norvegicus

Interactions in context:
- the compound binds to and results in decreased activity of ADORA1 protein (PMID 10642308)

Compound: 1,3-dipropyl-8-(4-sulfophenyl)xanthine (MeSH C053896)
